Deleted entry
EC 1.6.99.11
Class: Oxidoreductases > Acting on NADH or NADPH > With unknown physiological acceptors

## Comment
- Deleted entry: aquacobalamin reductase (NADPH). This entry has been deleted since the enzyme the entry was based on was later shown to be EC 1.2.1.51, pyruvate dehydrogenase (NADP+). On the other hand, it has been shown that non-enzymatic reduction of cob(III)alamin to cob(II)alamin occurs efficiently in the presence of free dihydroflavins or non-specific reduced flavoproteins.

## History
- EC 1.6.99.11 created 1989, deleted 2002
